Fenethazine (INN)
KEGG drug D02602

## Properties
* Formula: C16H18N2S
* Exact mass: 270.1191
* Mol weight: 270.3925

## Efficacy
* Antiallergic

## Classification
* Risk category of Japanese OTC drugs > Second-class OTC drugs > Inorganic and organic chemicals > Fenethazine

## Comment
* Phenothiazine derivative

## Cross-references
* CAS: 522-24-7
* PubChem: 17396772
* ChEMBL: CHEMBL2106299
* LigandBox: D02602
* NIKKAJI: J6.620F
